Organism: Prochlorococcus marinus (strain MIT 9313)

Member: D-alanine--D-alanine ligase, gene ddl (PMT_0322), UniProt Q7V8L9, EC 6.3.2.4
  2 D-alanine + ATP = D-alanyl-D-alanine + ADP + phosphate + H(+) [RHEA:11224]
  Cofactors: Mg(2+), Mn(2+)
  Location: Cytoplasm
  Function: Cell wall formation.
  Evidence for the pathway: by sequence model
Member: Phospho-N-acetylmuramoyl-pentapeptide-transferase, gene mraY (PMT_2264), UniProt Q7V3S7, EC 2.7.8.13
  UDP-N-acetyl-alpha-D-muramoyl-L-alanyl-gamma-D-glutamyl-meso-2,6-diaminopimeloyl-D-alanyl-D-alanine + di-trans,octa-cis-undecaprenyl phosphate = di-trans,octa-cis-undecaprenyl diphospho-N-acetyl-alpha-D-muramoyl-L-alanyl-D-glutamyl-meso-2,6-diaminopimeloyl-D-alanyl-D-alanine + UMP [RHEA:28386]
  Cofactors: Mg(2+)
  Location: Cell inner membrane; Multi-pass membrane protein
  Function: Catalyzes the initial step of the lipid cycle reactions in the biosynthesis of the cell wall peptidoglycan: transfers peptidoglycan precursor phospho-MurNAc-pentapeptide from UDP-MurNAc-pentapeptide onto the lipid carrier undecaprenyl phosphate, yielding undecaprenyl-pyrophosphoryl-MurNAc-pentapeptide, known as lipid I.
  Evidence for the pathway: by sequence model
Member: UDP-N-acetylglucosamine 1-carboxyvinyltransferase, gene murA (PMT_0332), UniProt Q7V8L0, EC 2.5.1.7
  phosphoenolpyruvate + UDP-N-acetyl-alpha-D-glucosamine = UDP-N-acetyl-3-O-(1-carboxyvinyl)-alpha-D-glucosamine + phosphate [RHEA:18681]
  Location: Cytoplasm
  Evidence for the pathway: by sequence model
Member: UDP-N-acetylenolpyruvoylglucosamine reductase, gene murB (PMT_0026), UniProt Q7V9C4, EC 1.3.1.98
  UDP-N-acetyl-alpha-D-muramate + NADP(+) = UDP-N-acetyl-3-O-(1-carboxyvinyl)-alpha-D-glucosamine + NADPH + H(+) [RHEA:12248]
  Cofactors: FAD
  Location: Cytoplasm
  Evidence for the pathway: by sequence model
Member: UDP-N-acetylmuramate--L-alanine ligase, gene murC (PMT_0027), UniProt Q7V9C3, EC 6.3.2.8
  UDP-N-acetyl-alpha-D-muramate + L-alanine + ATP = UDP-N-acetyl-alpha-D-muramoyl-L-alanine + ADP + phosphate + H(+) [RHEA:23372]
  Location: Cytoplasm
  Evidence for the pathway: by sequence model
Member: UDP-N-acetylmuramoylalanine--D-glutamate ligase, gene murD (PMT_1434), UniProt Q7V5V5, EC 6.3.2.9
  UDP-N-acetyl-alpha-D-muramoyl-L-alanine + D-glutamate + ATP = UDP-N-acetyl-alpha-D-muramoyl-L-alanyl-D-glutamate + ADP + phosphate + H(+) [RHEA:16429]
  Location: Cytoplasm
  Evidence for the pathway: by sequence model
Member: UDP-N-acetylmuramoyl-L-alanyl-D-glutamate--2,6-diaminopimelate ligase, gene murE (PMT_0230), UniProt Q7V8U6, EC 6.3.2.13
  UDP-N-acetyl-alpha-D-muramoyl-L-alanyl-D-glutamate + meso-2,6-diaminopimelate + ATP = UDP-N-acetyl-alpha-D-muramoyl-L-alanyl-gamma-D-glutamyl-meso-2,6-diaminopimelate + ADP + phosphate + H(+) [RHEA:23676]
  Cofactors: Mg(2+)
  Location: Cytoplasm
  Function: Catalyzes the addition of meso-diaminopimelic acid to the nucleotide precursor UDP-N-acetylmuramoyl-L-alanyl-D-glutamate (UMAG) in the biosynthesis of bacterial cell-wall peptidoglycan.
  Evidence for the pathway: by sequence model
Member: UDP-N-acetylglucosamine--N-acetylmuramyl-(pentapeptide) pyrophosphoryl-undecaprenol N-acetylglucosamine transferase, gene murG (PMT_2101), UniProt Q7V466, EC 2.4.1.227
  di-trans,octa-cis-undecaprenyl diphospho-N-acetyl-alpha-D-muramoyl-L-alanyl-D-glutamyl-meso-2,6-diaminopimeloyl-D-alanyl-D-alanine + UDP-N-acetyl-alpha-D-glucosamine = di-trans,octa-cis-undecaprenyl diphospho-[N-acetyl-alpha-D-glucosaminyl-(1->4)]-N-acetyl-alpha-D-muramoyl-L-alanyl-D-glutamyl-meso-2,6-diaminopimeloyl-D-alanyl-D-alanine + UDP + H(+) [RHEA:31227]
  Location: Cell inner membrane; Peripheral membrane protein; Cytoplasmic side
  Function: Cell wall formation. Catalyzes the transfer of a GlcNAc subunit on undecaprenyl-pyrophosphoryl-MurNAc-pentapeptide (lipid intermediate I) to form undecaprenyl-pyrophosphoryl-MurNAc-(pentapeptide)GlcNAc (lipid intermediate II).
  Evidence for the pathway: by sequence model

Pathway: peptidoglycan biosynthesis (cell wall biogenesis) in Prochlorococcus marinus (strain MIT 9313).
